# RAS2 regulon

Organism: Saccharomyces cerevisiae S288c
Source: YEASTRACT+
Targets: 2482 genes: 0 with DNA binding evidence, 2482 with expression evidence, 0 with both
Sign: positive means that the factor raises the gene's expression

RT-PCR - wt vs. TF mutant (indirect evidence; Vandermeulen 2022, PMID 34982769). Strain PC538. Condition: YPD  48h, 30. Genes positively regulated (2):
FLO11, SFG1

RT-PCR - wt vs. TF mutant (indirect evidence; Vandermeulen 2022, PMID 34982769). Strain PC538. Condition: YPGAL 48h, 30. Genes positively regulated (2):
FLO11, SFG1

Microarray analysis - WT vs TF Deletion (indirect evidence; Pimentel 2012, PMID 22616008). Strain PC538. Condition: overexpressing: Grown in YEP-GAL for 6 h and cells were examined by microscopy for the characteristic filamentation response. Cells overexpressing MSB2. Transcription factor gene deletion. Genes positively regulated (743):
YBR089W, YMC2, RAD16, TKL2, BMT2, SUP45, ADH5, RIB7, RPB5, ARL1, YBR184W, GDT1, RPS9B, AIM4, YBR232C, AAG1, VVS1, ALG7, ENP1, HIS7, MRPS5, TSC10, REI1, SSH1, HAB1,
PCA1, APA1, GLK1, GRX1, RRP7, GBP2, YCL001W-A, PGK1, RBP95, HTL1, SNT1, ELO2, RRP43, RRT12, YCR049C, ARE1, CTR86, PWP2, HCM1, YCR087W, YCR087C-A, PHO13, HO, HBT1, DTD1,
MGT1, YDL186W, FAP7, YDL158C, CLB3, SAS10, NOP14, RPL35B, CYK3, SNU23, SRP14, RXT3, AHK1, BDF2, TSR1, KNH1, NPC2, SLM3, DBP10, YDL016C, TSC13, NOP1, YRB1, GCV1, MIX14,
PST2, LYS14, HEM13, RPC11, BAP3, MAK21, DOS2, RAD55, STN1, RRP8, SSS1, VTC5, RLI1, TVP15, ARX1, TMN2, TRS85, FOB1, VBA4, YDR133C, HPR1, CPR1, TRM82, TAF10, SUP35,
SDH4, ATC1, RVB1, RKM2, SPC19, EBS1, YDR209C, CPP2, UPC2, HTA1, MNN10, VHS1, YDR248C, MET32, YAP6, YDR274C, PMP3, RRP45, MGP12, HDA2, BFR2, SRB7, IPK1, MCM21, ASP1,
UTP4, MRX8, FCF1, HXT3, SBE2, BCP1, ESF1, KEI1, VPS74, BCS1, SXM1, HPT1, PDR15, ADE8, ERD1, YHP1, GUK1, PFA5, SPP41, RMT2, SDC1, TRS31, PUF6, EMI1, RBA50,
SIT1, MAK10, GDA1, BUD16, VMA3, SNU13, EAF5, GTT3, GIM4, MNN1, NOP16, TIR1, ERG28, RSM18, HOM3, FCY21, RNR1, UTP7, PRS2, NUP157, KAP123, LSM4, NSA2, LCP5, SAK1,
SPT15, SPI1, YER158C, DNF1, BRR2, GRX4, BMH1, PDA1, SWP82, RPL22B, LOC1, SMC2, DUG1, BNA6, VEL1, ZIP2, PDE1, RTF1, ADE57, EMC4, OST5, YGL176C, YGL159W, GPI10, PRP43,
SNF4, NSA1, LSG1, YGL088W, DBP3, RPB9, YGL069C, CGR1, YGR018C, THG1, ERV1, MTE1, NQM1, RME1, TFC4, ENV11, YGR073C, PRP38, YGR079W, PDC6, CTT1, NNF2, UTP22, DRN1, RRP46,
TPC1, ESP1, TEL2, NOP7, VMA21, CLB1, CLB6, YGR111W, PPT1, FHN1, CAF130, TPO2, CYS4, NSR1, YGR160W, YIP1, HGH1, HIP1, YPP1, PMT6, ELP2, YGR201C, TDA10, CIR1, TRX2,
YGR210C, ZPR1, GPI1, PET54, AZR1, DIE2, SDA1, MGA1, MES1, SLH1, YGR272C, BGL2, ERV29, IMA1, DFP4, EFM1, PRS3, LAG1, TIM10, THR1, VMA16, YHR033W, PUT2, CIC1, CUP1-1,
CUP1-2, GIC1, DYS1, LRP1, RPF1, HXT5, MSH1, ARP1, NSG1, YHR140W, DSE2, IMP3, SOL3, DBP8, CTR2, SVP26, RGD3, UTP9, RIX1, IMA3, RPI1, NUP159, HOS4, SHQ1, FMC1,
BMT5, RSM25, AIM19, YIL086C, EFM4, SYG1, APQ12, ATG45, FAF1, SNL1, URM1, BET1, DAL4, DCG1, GTT1, HXT9, CBP1, ELO1, CDC6, YJL193W, RPL39, ATP12, PFD1, SET2, FAR1,
SSY5, TIM17, ALB1, RPE1, YJL119C, YJL118W, CCT7, GZF3, UTP10, PAM16, SAP185, RNR2, RPC17, NOP9, MRX12, YJR015W, BNA1, URB2, RPA12, HAM1, LIA1, OPI3, MIR1, EAF6, EMC2,
ADO1, JHD2, YJR124C, RSF2, IML1, HOM6, PMT4, MGM101, MCH2, FRE2, YRA2, LOS1, YKT6, ACP1, SNU114, EBP2, MRPL38, TPK3, PIR1, RSM22, GPM1, RPC25, LTV1, OAC1, ABF1,
KTI12, YPF1, CWP1, YKL083W, FBA1, MAE1, URA6, HCS1, MRT4, BYE1, MRP17, YKR005C, MRPL13, RSC4, TOF2, RQT4, DBP7, UTP30, OAF3, RPF2, NUP133, DAD2, BAS1, RIX7, POM33,
SOF1, COX17, DRS1, ORC3, SFI1, NOC3, SSL1, RLP24, PPR1, POM34, YEH2, IRC25, PDC1, FCF2, MNL2, REX2, FYV7, RPL10, YLR112W, TML25, DIP2, SMD3, EMG1, NOP56, COQ9,
CDC123, UTP13, IFH1, BUR2, ADY4, BNA5, YLR232W, YLR252W, CQD2, NDL1, TMA7, NEJ1, YCS4, DBP9, YLR278C, NNT1, CTS1, YLR287C, RPS30A, CDC25, MRPL15, MMS22, VPS65, SGD1, ATG33,
ELO3, VID22, YLR379W, CCW14, AFG2, UTP21, CTR3, INA1, CDC73, YLR419W, TSR2, VMA6, LEU3, FMP27, PGA3, BUL2, COQ5, YML108W, PML39, NUP188, TAF13, YML096W, GIM5, UTP14, YML082W,
TDA9, CPR3, BET5, ERV41, ORC1, PIF1, CGI121, NSE5, APT1, YML018C, RAD33, MRPL39, GIS4, CDC5, AIM34, PLB2, SPO20, FMS1, ARP9, ERB1, FET3, SAM37, RNA14, TVP18, ADH3,
NPL6, UTP15, MUB1, DLT1, DPI35, RRB1, REC114, IMP1, YMR155W, ALD3, SIP18, RGM1, MRPS17, ICY1, TOM40, PFK2, GAS3, TRI1, RNH1, RNT1, YHM2, ZRC1, FAA4, MLO1, PET111,
PPA2, PRP24, SCS7, MRPL33, HAS1, HER2, PRC1, DYN3, PSE1, EGT2, ATP11, ERG24, ALP1, PDR17, POL2, RPA49, YTP1, PDR16, PEX17, PSY2, KAR1, IPI3, YNL174W, RIA1, YGP1,
GIM3, AAH1, NMA111, TOM70, NCS2, YNL114C, NOP15, LEU4, OCA1, IMP4, LAT1, TOM7, GCD10, NOP2, POR1, ALG11, GPI15, EFM6, PBI2, PYP1, MRP7, RLP7, RPC34, PHO91, YNR021W,
MRPL50, ESF2, HOL1, ENB1, IMA2, DCP1, PFK27, ALR1, TRM11, NDJ1, TPT1, IZH4, ADH1, ATG34, YOL079W, BRX1, MDM20, DSC2, NUF2, HST1, NOP12, GAS5, YOL013W-A, HTZ1, ALG6,
UTP23, SFM1, HMS1, AKR2, WHI2, ALG8, BUD21, RKI1, RAS1, RGS2, LEU9, THI80, PNO1, SMP3, RPB2, SWT1, RPS28A, DCS2, GSP2, NOC2, RPB10, WTM2, MGE1, PUS7, TUM1,
TMA16, NAT5, SEC63, HNT3, PAC1, VPH1, YTM1, CAF20, PLP2, YOR283W, RRP36, RPS10A, RRS1, CPA1, RRG7, MCH5, YOR309C, NOP58, DGK1, HSH49, GNT1, SNC2, YOR331C, RPA43, RPA190,
PDE2, FEX1, ERR1, FEX2, SAM4, DIM1, HFI1, SUI3, NEW1, RPL1A, NIP7, SRP72, RKM1, RTT10, CDC60, TGS1, PEP4, NOP53, RPL33A, YPL142C, MKK2, TBF1, NAN1, TFB2, NOG1,
GPI2, GCR1, YTA6, VPS28, ARL3, YPL039W, MET31, CHL1, NCR1, RPA135, CMR3, TIF6, AGC1, TIF5, TAH18, NHP6A, YMC1, FCY1, TMH18, MRPL51, FHL1, COG4, RPC40, MRD1, CTR1,
RRP15, TPO3, RHO1, YPR170C, PZF1, SKI3, RPC82, ECM1, YAL045C, YAL037W, MAK16, FUN14, EFB1, NUP60, ALG3, KIP1, YEL1, TOD6, PIN4, URA7, HTA2, GPI18, OLA1, YPK3, PRP6,
ORC2, TRM7, CNM1, YBR064W, TIP1, TAT1, ECM33, TRL1, ARP4, PRY1, NUP82, YHC3, MTR4, GYP6, NUP192, IRC18, HCA4, YLR434C

Microarray analysis - WT vs TF Deletion (indirect evidence; Pimentel 2012, PMID 22616008). Strain PC538. Condition: overexpressing: Grown in YEP-GAL for 6 h and cells were examined by microscopy for the characteristic filamentation response. Cells overexpressing MSB2. Transcription factor gene deletion. Genes negatively regulated (963):
PBY1, YBR096W, AIM3, CYC8, MUD1, PTC4, ATG14, AGP2, YBR138C, ATG42, RTC2, CDC28, PEX32, NPL4, SEC66, UMP1, EHT1, FZO1, COS111, DUR12, NGR1, MET8, SDS24, PCS60, YBR225W,
OM14, SDH8, PPS1, SAF1, SUL1, MAL33, COS2, KAR4, LRE1, KTA1, POF1, PDI1, LSB5, MXR2, RNQ1, SGF29, STP22, SLM5, RBK1, ACL1, RSC6, SED4, ATG15, ABP1, GIT1,
RDS1, COS7, GUD1, MFG1, GDH2, PRR2, YDL199C, SNF3, NUS1, PPH22, AIT1, DLD1, PAR32, YDL172C, UGX2, SFA1, CDC9, ENT1, COP1, CCT4, RGT2, PCL2, CDC48, YFH1, HEM25,
ATG20, PHO2, QRI7, RPN6, YDL096C, PMT1, NUR1, YET3, FAD1, ARP2, MRX9, YDL023C, GPD1, CDC7, RCR2, GAL3, RAD61, EHD3, ENA5, ENA2, ENA1, DBF4, DOA4, TPS2, AFR1,
SLU7, GIS1, GRX3, ALT2, YDR112W, APC4, SAC6, MRX16, PEX7, ENT5, SEC1, STB3, ARG82, CCT6, NUP42, COQ4, ADR1, MFB1, SEC26, PEX5, TRS23, PAM1, CHL4, RMD5, CTA1,
YDR262W, MSW1, RNH202, MRX10, SSD1, DPL1, PRO1, GIC2, PEX3, UBX5, MSN5, YPS7, TRR1, GGA1, YPR1, XRS2, ARH1, ATO3, URH1, YDR415C, SNX41, NPL3, GPI17, PPM1, TFB3,
MRPL28, UGO1, PEX29, PHO8, ITR1, SAM2, LPP1, PSP1, GIN4, EMI2, GRH1, EUG1, URC2, STL1, FDC1, IRC4, YRF1-1, YEL077C, YEL075C, PRB1, HHY1, PCM1, HAT2, AFG1, IES6,
UTR2, HYP2, PXP1, UBC8, GLC3, FAA2, AFG3, YAT2, GAL83, MOT2, ICP55, YER079W, AIM9, DOT6, TRP2, PUP3, AST2, SHO1, YER138W-A, DDI1, OXA1, CCA1, TOG1, YER189W, YRF1-2,
YFL068W, YFL066C, YFL065C, YFL064C, AQY3, ZNF1, EMP47, LAM5, HAC1, LPD1, MDJ1, IES1, CDC4, GCN20, UBP6, DCV1, GSY1, AIP5, IGD1, ATG18, LSB3, HIS2, PTR3, MET10, QCR6,
PHO4, OSW7, ERJ5, KEG1, RET2, RPN12, HXK2, RTG2, RMR1, ANK1, YPT32, CHC1, POX1, KEX1, YGL185C, GTS1, MPT5, NUP49, YRB30, YIP5, AIM14, AMS1, RRT6, FLC3, SEC27,
CEG1, SCS3, MET13, TAF6, RMD9, VPS45, NBP35, NPY1, ALG2, PKP2, TIF4632, VIR1, STT3, ATE1, LEU1, RPN14, CUL3, PEX31, SEC9, MCY1, SNU71, EAT1, UGA1, MTL1, MSP1,
IMO32, TIM21, UFD1, YGR067C, ROM1, TWF1, PIL1, PRP31, DBF2, ASK10, PCP1, CLD1, DAM1, VSB1, YGR127W, THI4, GPC1, GTR2, RNR4, UBR1, TYS1, CRH1, RTA1, HSV2, PHO81,
YHB1, SPG1, YGR237C, KEL2, YAP1802, MPC3, LSC2, BRF1, CPD1, RIE1, SAY1, UPA1, ZUO1, COS6, YRF1-3, YHL050C, YHL049C, COS8, SNF6, AIM17, APM2, YHL008C, HSE1, STP2, ERG11,
YSC83, MAS2, RPN1, DDE1, SMF2, ERG7, MSR1, PAL2, SFB3, TRA1, BIG1, TRR2, CDC12, CTM1, YHR112C, BZZ1, DMA1, ECM14, PEX28, TDA11, PEX18, ATG7, FMO1, GND1, ERG9,
NVJ1, RPN10, YHR214W, YHR218W, YHR219W, YIL177C, SOA1, POT1, UBP7, GUT2, VPR1, CCT2, AXL2, TMA108, KGD1, PRM5, SEC24, YIL108W, MOB1, YIL089W, RCI37, SEC28, RPN2, SEC6, FIS1,
YIL055C, MET30, PIG2, AGE2, PKP1, CST6, CAP2, BCY1, VID28, BAR1, DOT5, EPS1, AIM21, VLD1, YIR016W, MND2, DAL3, YIR043C, YJL225C, CPS1, FBP26, VPS35, INO1, YJL152W, IDS2,
YAK1, AIM23, MTC1, ASF1, PRM10, YJL107C, SET4, MEF2, GSH1, LSB6, CHS6, BBC1, VTC4, APL1, TES1, REC107, MDE1, RBH2, ANB1, PTK2, MNN14, ARP3, NPA3, BNA2, ACF4,
JSN1, FIP1, IME1, SFC1, YJR114W, STE24, ENT3, VPS70, EFM3, MCM22, YJR149W, MPH3, COS5, JEN1, URA1, SAC1, YKL202W, MNN4, PEX1, MST1, SDS22, HYM1, PXA2, ASH1, COY1,
NNK1, NNR2, DBR1, APL2, MYO3, PGM1, YPK1, PRR1, RAD27, YKL107W, GFA1, SMY1, LHS1, YET1, NFU1, PTM1, RAM2, VPS1, PAP1, OSH6, FPT1, MIC60, KAE1, GAP1, SHB17,
NAP1, FMP46, TRK2, TFA2, GPT2, SIS2, TGL4, PTR2, ESL2, PCK1, UBP11, SKG1, YLL067C, YLL066C, HSU1, JLP1, YLL056C, YLL053C, FRA1, TPO1, SSA2, DPS1, DNM1, YLR001C, SSK1,
LOT6, MEU1, NFG1, MEF1, XYL2, LAM6, SIC1, RAX2, SUL2, ICT1, ERG27, YLR101C, YLR108C, YPS3, YLR126C, CKI1, SLX4, GID11, ACS2, DPH5, IDP2, YLR177W, VTA1, SKG3, MMR1,
PEX13, NCW2, HRD3, YLR217W, YLR225C, TOP3, VPS34, CSC1, RCK2, GSY2, HSP60, LCB5, ECM38, ACO1, ATG39, CDC3, BUD6, PEX30, NMA1, CHS5, JIP3, MID2, VRP1, YLR338W, YLR345W,
ORM2, LUG1, SSQ1, ARC18, NAM2, REH1, ART10, PUN1, URA4, RPN13, CRN1, ATG23, NGK1, FPR4, YLR462W, YLR463C, YLR465C, YRF1-4, YRF1-5, YML133C, COS3, YML131W, NDI1, NAB6, TAF8,
TSL1, FPR3, TCB3, DAK1, SML1, CMP2, GAL80, CAT2, YMD8, RAD52, USA1, TSA1, ERG6, GLO1, VRL1, MIX17, MVP1, TAF4, HXT2, UBC7, YMR027W, RSF1, RCH1, SUB1, STB2,
AAC1, ARG7, MOT3, ISF1, AIP1, MTG1, YMR103C, SPG4, MYO5, HFD1, YMR114C, MGR3, ASI1, ERG29, GID8, RIM11, SIP5, YMR141C, NDE1, LDO45, HLJ1, PAH1, CTL1, ADD37, HSC82,
YMR187C, SPG5, GYL1, ROT1, RAD14, ERG2, YMR206W, ERG12, YMR209C, MGL2, SCJ1, ERG8, FSH2, FUS2, TAF9, DFG5, YMR253C, ROY1, TPS3, YMR262W, YMR265C, RSN1, BUL1, DSK2, CAT8,
YMR294W-A, LCB1, UBP15, SCW10, GLC8, TGL3, SNO4, COS1, KRE1, PFS2, MRX6, RIM21, MSB3, RFC3, CAF120, SLA2, ATG2, LAP3, SIN4, BNI4, ATG4, MGS1, IES2, YNL208W, NPR1,
MDG1, SKO1, NSG2, YNL146W, SRV2, FYV6, DMA2, YNL115C, MET4, RAS2, PHO23, YNL092W, TCB2, EOS1, MLF3, MTQ1, YNL058C, COX5A, SFB2, IDH1, IDP3, ASI3, SIS1, CIT1, VPS27,
ATG3, SMM1, RCF2, ARE2, BUD17, PPG1, ABZ1, ARC35, ZRG17, MVD1, PET494, MSO1, LYS9, BDS1, SPT20, PEX11, RIB4, MDH2, SKM1, MSB4, INO4, HAL9, MPD2, PHM7, ATG19,
THP1, MAM3, YOL057W, RRT8, PEX15, NGL1, OPI10, SIL1, MDM38, LAG2, TOS7, TLG2, HRD1, CSI2, SLG1, ROD1, DDL1, AHC1, HST3, STI1, SHE4, CYC2, YOR041C, CUE5, VHS3,
CYT1, GYP1, YVC1, PTC5, INP53, CEX1, RPT5, LEO1, YOR131C, VPS17, RUP1, ARP8, LSC1, MDM32, ISN1, YRR1, MED4, HEM15, DCI1, LAS17, BFR1, ODC2, DSC3, GPN2, TPO4,
MOD5, YOR292C, RAX1, SFG1, FAA1, PMT3, LDB19, PRO2, FRT1, YOR325W, SCD5, MIP1, MRS2, ALA1, KRE5, PYK2, TFB6, PIP2, YOR365C, GDH1, RDR1, FDH1, YOR389W, HSP33, HSP32,
YPL278C, DIP5, FUM1, YPL261C, CUB1, APM1, CLN2, GYP5, GAL4, YPL247C, HSP82, ENV7, FAS2, USV1, FMP40, PCL8, HRR25, TPK2, YIG1, MIY2, CUP9, SET6, SVS1, BEM4, AIM44,
FRK1, SPP1, GIP3, RNY1, YPL114W, YPL113C, PEX25, GDE1, CQD1, SSE1, FMP30, ATG21, PNG1, GLR1, SEC16, HTC1, ALD6, LGE1, LEE1, DIG1, SSN3, PHO85, ERG10, MET12, VTC3,
RQC2, PDH1, YPR003C, HAL1, ICL2, DSS4, MCM4, EAF3, CCL1, ATH1, CSR2, TIP41, PUF2, MSF1, JID1, TKL1, OPY2, MRL1, GRS2, YPR084W, ASR1, PRE2, GLD1, ANT1, LOA1,
TAZ1, ASN1, YPR148C, YPR150W, PIN3, NCA2, PRP4, QCR2, YPR203W, ACS1, BOL3, FUN19, PRP45, TPD3, MDM10, SWD1, RFA1, DFP1, YAR066W, YAR068W, YBL113C, YBL112C, YBL111C, ECM21, HOI1,
UBP13, SHP1, SEC17, EDE1, PSY4, PRE7, STU1, RIB1, MCM2, PIM1, PEP1, FUS3, SCT1, HIR1, PDR3, NTH2, MNN2, CHS3, ETR1, FAT1, GIP1, ZTA1, MRX18, UBP14, AKL1,
YBR071W, SEC18, TEC1, IST2, ALY2, IML2, SCP160, ICS3, NET1, JEM1, YJL070C, MPM1, BNA3, IKS1, ZAP1, PEP8, UBX6, RTT101, SNX4, BET4, YPL276W, FDH2, YBL005W-B, YEL076C, IMP21,
YFL002W-A, YAR010C, YJR028W, YJR026W, YLR035C-A, YML045W, YML040W, YMR045C, YBR012W-A, YBL101W-A, AAP1, YCL020W, YJR029W

Microarray analysis - WT vs TF Deletion (indirect evidence; Pimentel 2012, PMID 22616008). Strain PC538. Condition: hyperactive: Grown in YEP-GAL for 6 h and cells were examined by microscopy for the characteristic filamentation response. Cells expressing a hyperactive allele MSB2-Δ100–818. Transcription factor gene deletion. Genes positively regulated (454):
AIM3, CYC8, LYS2, ADH5, TAF5, MCM7, YBP1, SWC5, ENP1, ARO4, SPO23, SHM1, APE3, SNF5, APA1, KTA1, EMC1, HIS4, LEU2, YCP4, RSC6, TVS1, ABP1, GYP7, HO,
TRM8, GGC1, PPH22, SAS10, RPC53, NOP14, RPO21, RGT2, TRM3, SUB2, BRE1, GCV1, HEM13, BAP3, PST1, MAK21, SAC6, SWI5, NUM1, SUP35, CDC1, AHA1, HTA1, AMD2, YAP6,
EXG2, SSF2, UTP4, YDR341C, TRP4, SXM1, UTP5, SIZ1, HKR1, CYM1, YDR433W, TOM1, SPP41, KRE2, RIB3, PUF6, GNP1, GRH1, RBA50, DLD3, DSF1, HXT13, SIT1, CIN8, POL5,
YEL045C, GTA1, GDA1, UTR2, BUD16, GTT3, GCN4, MNN1, HEM14, SMB1, FIR1, HOM3, HIS1, RNR1, SER3, PTC2, KAP123, SPR6, SCS2, LCP5, SAK1, COM2, SPT15, YER158C, DNF1,
CAF16, FRS2, LPD1, ROG3, LSB3, HIS2, CDC14, RSC8, PDE1, MTO1, ADE57, KIP3, SPT16, CHC1, MCM6, XRN1, SUA5, ARO2, NAB2, PRP43, COQ8, NSA1, PAN2, NUP145, DBP3,
MIG1, SCW11, TRP5, PGD1, PUF4, PMC1, YGR035C, ADE6, YGR079W, GCD2, NNF2, VAS1, ASK10, NOP7, ASN2, UTP8, ENP2, CYS4, ERG1, PBP1, UBR1, TYS1, YPP1, ELP2, YGR210C,
ZPR1, RPS0A, SDA1, MES1, PXR1, IMA1, RIM101, PRS3, MRP4, ARG4, MAS2, MSC7, NCP1, SSZ1, SSF1, ERG7, QNS1, IPI1, GAR1, TRA1, APE4, TOM71, YCK1, DSE2, CRP1,
PRP8, STB5, UTP9, SMN1, BAT1, RRD1, ESL1, PAN6, SSL2, CCT2, TMA108, TAO3, POG1, HIS5, MOB1, LYS12, AIR1, RNR3, SYG1, GVP36, EPS1, PAN1, EGH1, NUC1, LAA1,
SET2, RPA34, URA2, TRK1, GCD14, PHO86, MDV1, CCT7, UTP10, YJL017W, CCT3, OST1, UTR1, URA8, CPA2, YJR124C, RSF2, STR2, NMD5, TRP3, EAP1, DPH2, ASH1, SNU114, KDX1,
OAC1, APE1, VMA5, TOA2, PAN3, VPS1, DBP7, ECM4, RPF2, HBS1, SRP40, BAS1, YBT1, FPS1, TPO1, SPA2, COX19, YEH1, DRS1, SPO75, RSC58, SHM2, CSF1, KIN2, HOG1,
CFT2, ZRT2, DPH5, UPS1, MSS51, PNP1, TUB4, BUR2, BNA5, MAP1, CDD1, CQD2, YLR278C, YLR287C, STT4, CDC25, NUP2, SGD1, VRP1, RSC2, YLR358C, VID22, CSR1, ATP10, AFG2,
SKI2, BDF1, UTP21, CNA1, LEU3, PDP3, PHO84, TAF8, UFO1, ALO1, TUB1, TDA9, TCB3, NTE1, AMD1, RAD52, NDC1, YML018C, CDC5, ANY1, CLU1, SOK2, YMR031W-A, HOF1, UBX4,
SEG1, AIP1, ILV2, MYO5, RRB1, GID8, MMT1, GYL1, GTO3, DSK2, FCP1, HAS1, YMR290W-A, ADE4, PSE1, FET4, RPD3, PEX6, EMW1, BNI1, CRS1, SLA2, NAR1, YTP1, POP1,
PSY2, GCR2, NPR1, RPC31, AAH1, YNL140C, SRV2, TOM70, MET4, IMP4, ARP5, YNL058C, COG6, FAP1, HDA1, ARK1, NRM1, URK1, ACC1, MRPS12, DBP6, TRM112, LYS9, ENB1, ARG8,
RTC1, BSC6, MED7, TRM11, MSN1, PAP2, MDY2, SDD3, MDM20, CRT10, MDM38, DIS3, IRC10, AHC1, BUB3, HIR2, RAT1, NOB1, CKA2, MSA1, TGL5, RAS1, CEX1, RPT5, RIO1,
PNO1, RPB2, MCA1, MGM1, KIN4, ENV9, CDC31, GCD1, FSF1, YTM1, RRS1, CPA1, SCD5, ALA1, RPA43, YOR342C, MRS6, GPB1, DIM1, VIK1, IQG1, BMS1, RTT10, NAN1, BEM3,
SYH1, MSD1, ELP3, SEC16, BRO1, MOT1, TIM50, PDR12, LEE1, DIG1, CAM1, NOP4, CIP1, RRP12, RQC2, AIM45, HAA1, MCM4, SRO7, HTS1, ARP7, VMA13, NHP6A, SPE3, YPR076W,
NOC4, TPO3, TIF3, VPS4, ATG13, ECM1, PTA1, FUN12, DRS2, YAR075W, ECM21, AST1, SEF1, RIB1, HEK2, SCT1, HHT1, YPK3, EDS1, SCO1, TRM7, ECM2, PRY3, NET1, APQ13,
YJL068C, BNA3, MTR4, IMP21

Microarray analysis - WT vs TF Deletion (indirect evidence; Pimentel 2012, PMID 22616008). Strain PC538. Condition: hyperactive: Grown in YEP-GAL for 6 h and cells were examined by microscopy for the characteristic filamentation response. Cells expressing a hyperactive allele MSB2-Δ100–818. Transcription factor gene deletion. Genes negatively regulated (717):
MUD1, MRPL36, OPY1, YBR137W, YBR138C, BMT2, YSW1, SEC66, DER1, LDH1, ATG12, OM14, ABD1, GPX2, MRPS5, YBR259W, YPT10, SDH8, HSM3, DUG2, BSD2, SUL1, KAR4, POF1, CDC10,
MRPL32, ELO2, IMG2, YCR090C, OCA4, HMRA1, YCR097W-A, GIT1, ADH7, PRR2, MGT1, RPL41A, MRX19, UGX2, NRP1, RPN5, SCM3, ARF2, RDI1, RPL41B, SRF1, VCX1, YDL124W, EXP1, HEM25,
IWR1, ATG20, TMA17, YDL109C, MSS2, QRI1, GET3, UBX3, NUR1, RPL13A, RPP1A, YDL068W, PEX19, MRP10, MTF2, ERP3, CDC7, YDL016C, APC11, MAF1, RAD61, RSM10, YDR042C, VMS1, RTR2,
FMP16, RAD55, PET100, AFR1, SLU7, GRX3, TVP15, MRX14, APC4, YDR124W, MRX16, RGP1, GIR2, NBP2, CDC37, SAS4, PLP1, CAB5, RAV2, YDR203W, MSC2, YDR230W, PRP42, FMN1, BUD26,
TRS23, CHL4, CTA1, MSW1, GLO2, YDR278C, RNH202, MRX10, DPP1, NSE3, RTT103, DPL1, PFU1, IPK1, YFT2, YPR1, FRQ1, PHO92, RGA2, RPP2B, SPT3, SHE9, STE14, DFM1, BNA7,
GPI17, TSA2, TFB3, MFA1, TLG1, RPL27B, PEX29, PHO8, VPS52, MZM1, VPS3, SEC20, LPP1, GRX2, EUG1, FPR2, SPS2, SNA2, HSP31, FIT1, STL1, FDC1, YEL074W, SDD1, HAT2,
IES6, ECM10, TIM9, GLC3, PAC2, FAA2, YAT2, MIG3, HVG1, MXR1, CAJ1, ISD11, RSM18, PET117, ICL1, RRT13, TDA2, PTP3, AIM10, TSC11, RTT105, RTR1, MAG1, COG3, RAD4,
GCG1, CCA1, DMC1, YER181C, YFL065C, COS4, AAD16, YFL051C, EMP47, RGD2, AGX1, CAK1, GYP8, HXT10, MSH4, YPI1, MIC19, ERJ5, KEG1, COS12, BRR6, SEC15, TAN1, SHE10, VID30,
NCS6, DSD1, YGL185C, YRB30, AIM14, YGL159W, LYS5, GPI10, MRM2, YGL118C, CDC20, MLC1, USE1, SRM1, VPS45, NBP35, KXD1, HSF1, DUO1, PKP2, TYW3, RPT6, ALG13, RIM8, PNC1,
YGL034C, HOP2, RPL24A, GET1, ATE1, SCL1, COG7, RPN14, ERP6, PRP18, ECT1, STF2, NMA2, SNU71, YGR016W, DPC29, RPS25A, MSP1, KSS1, YGR050C, YGR051C, COX18, ROM1, SYF2, THI4,
YGR153W, GTO1, YGR164W, CBP4, FYV8, RSM27, GPI1, PET54, SPG1, KEL2, SAY1, COS8, DFP4, ECM34, YHL042W, YLF2, YAP3, GPA1, DIA4, VPS29, YSC83, PIH1, RRF1, DOG2, DDE1,
YHK8, SMF2, RTC3, YHR095W, PAL2, COX23, NDT80, ARP1, WSS1, RPL42B, CHS7, MRPL6, SPO12, KEL1, TDA11, PEX18, ATG7, SVP26, LNP1, NVJ1, FLO5, SOA1, SMU2, AXL2, RPI1,
PRM5, SGA1, FMC1, FYV10, PCI8, SEC6, YIL059C, YIL058W, DFG10, PIG2, CST6, YIL014C-A, DOT5, IST3, MET28, YAP5, FLO11, YIR020C, SEC11, DAL3, OPT1, PEX2, YJL202C, MNN5, ATG36,
YJL163C, IDS2, SFH5, YUR1, RPS21B, YJL132W, AIM23, NIT2, LSM1, PRM10, LSB6, MRPL49, YJL007C, SYS1, GPI14, REC107, PET191, MLO127, KCH1, CDC8, RFC2, ACF4, YJR087W, YUH1, VPS25,
LIH1, ILM1, IBA57, SGM1, IML1, IPA1, YJR146W, FRE2, URA1, CBT1, MIA40, HYM1, MRPL38, YKL162C, AVT3, MRP8, MRPL31, RCI50, RMA1, APN1, YKL107W, CWP1, LHS1, YKL070W, MDM35,
PRI2, TUL1, GPX1, CCE1, CAP1, MRP17, DID4, OSH6, FOX2, YPT52, VPS51, FMP46, HFL1, YSR3, KTR2, TFA2, GPT2, VPS501, MRPL20, TVP38, MMP1, LDB18, THI73, LOT6, UBR2,
YLR036C, COX12, AFB1, NFG1, TRX1, MLO50, IES3, RPL22A, SPC3, SUL2, NYV1, HRT3, APC9, YLR108C, YLR126C, SLX4, YLR140W, GID11, SHH4, PUS5, SEC10, RPS31, YLR171W, IDP2, VTA1,
RPL37A, PEX13, FAR10, LIP2, ARV1, SSP120, YLR257W, YPT6, RED1, DCS1, YLR282C, PUT7, ECI1, RPS30A, SEC72, YLR311C, NKP2, PEX30, REC102, YLR345W, LUG1, REH1, BER1, ATG17, SPP382,
SST2, PML39, CUE4, GIM5, POB3, ITT1, SML1, CYB2, CAT2, RCF1, RPS17A, UNG1, PSP2, PPZ1, RAD33, MRPL39, TRM12, GLO1, UBC7, CSI1, TAP42, FAR8, SUB1, CSM3, STB2,
SAM37, PDS5, SPG4, HFD1, YMR114C, JLP2, PSO2, IMP1, YMR155W, YMR158C-A, PAH1, ALD3, ALD2, PAI3, CTL1, ADD37, YMR187C, MRPS17, MRPL24, YMR196W, VTI1, CLN1, RAD14, YMR209C, FMP42,
MTF1, RNH1, TAF9, RPL20A, YMR265C, PPA2, URA10, RIT1, GOT1, SCW10, PRE5, YNL319W, ATP11, MRX6, MSB3, CUS2, PRM1, BOR1, SEC2, YNL266W, DSL1, TEX1, MPA43, YNL234W, PEX17,
RRG9, YNL208W, RTT106, SPS19, YNL195C, YNL193W, PBR1, MRPL22, CUZ1, YNL143C, FYV6, MRP35, MIC27, RAS2, YNL092W, YNL089C, END3, TOM7, COG5, YIP3, YNL043C, YNL011C, IDP3, SWM2, BUD17,
PPG1, AGA1, PET494, BDS1, PSF3, RIB4, VPS68, RPL25, MDH2, YOL118C, RRI2, INO4, WSC3, NDJ1, COQ3, PHM7, AIM39, OPI10, SIL1, TLG2, HRD1, MDM12, COQ10, ERP4, YOR019W,
DDL1, EXO1, CYC2, YNG1, ALG8, VPS5, ARF3, OST2, VAM3, TRS33, RGA1, SPP2, ATG40, PET123, PNS1, GET4, SWT1, MED4, DCI1, PEX27, HIS3, STE4, MGE1, DGA1, APC5,
HNT3, RPN8, PNT1, RFM1, HUA2, RDL2, MPD1, YOR289W, YOR292C, YOR296W, BIL1, RPL20B, GNT1, PMT3, FRT1, PDR10, TFB6, SNX3, SCP1, RAD17, YOR389W, PLC1, THI21, GYP5, YPL216W,
LEA1, YIG1, OXR1, MIY2, UIP4, ATG29, TAF14, RNY1, VPS30, MRP51, GDE1, YPL108W, ATG21, PNG1, SEC62, YDC1, CWC27, LCL1, LGE1, KTR6, MNN9, YPL025C, VTC3, RET3, HAT1,
PDH1, DSS4, ATP20, EAF3, ATH1, TFB4, BRR1, JID1, YPR078C, ASA1, NVJ2, YPR099C, RPL11A, YTH1, NAT3, MSS18, YPR150W, URN1, NCA2, MRP2, PRP4, HDA3, AOS1, OPT2, ACS1,
CDC24, FRT2, SAW1, SWD1, DFP1, FLO1, MIX23, MRP21, AVT5, ATG8, YEL1, SEC17, MOH1, STU1, RRN10, FUS3, PDR3, GRX7, FMP23, RFS1, MRX18, MUM2, ALG14, TEC1, RFC5,
ICS3, PSF2, YJL070C, YHC3, IKS1, RTT101, AIM22, SNX4, TAD2, YJL032W, SDC25, YJL114W, YLR035C-A, GIP2, MIP6, YCL020W, YKR035C

Systematic name: YNL098C
Product: Ras family GTPase RAS2
